Organism: Homo sapiens
Source: UniProt family, family

Members (4):
GSTT1, GSTT2, GSTT2B, GSTT4

Category: GST superfamily, Theta